Pathway figure: Leptin signal transduction
Paper: Adipokine Contribution to the Pathogenesis of Osteoarthritis. Daniel Azamar-Llamas, et al. Mediators Inflamm. 2017;2017:5468023. PMC5401756, F2
Candidate Homo sapiens genes, from OCR of the figure and alias matching: JAK2, STAT3, SOCS3

Caption: Leptin signal transduction. The Ob receptor b (ObR b) isoform of leptin binds to the JAK-STAT intracellular signaling system. As a consequence of leptin binding to its receptor, JAK2 is activated by the autophosphorylation. STAT1 and STAT5 bind tyrosine residues. STAT3 proteins form dimers and translocate to the nucleus and regulate c-fos, c-jun, SOCS3, and AP1 gene expression. Src homology domains of receptor (SHP2) activate MAPK pathways (p38, p42/44, and ERK1/2). These pathways induce the expression of cytokine and chemokine genes. Moreover, ObRb/leptin also induces the transcription of metalloproteinases and aggrecanases, cartilage degradation proteins, and the signaling pathways of inflammatory cytokines through activation of NF-kB and AP-1 that transcribe the genes of inflammatory proteins (IL-1β, IL-6, TNF-α, and induced nitric oxide synthase among others). Leptin, through interleukin 6 (IL-6)/gp130 pathway activates STAT3, which in the nucleus, transcribes the gene of SOCS3 that suppresses the leptin signaling pathways. Bcl: B cell lymphoma; ERK: extracellular signal-regulated kinase; JAK: c-Jun N-terminal kinase-associated kinase; MAPK: mitogen-activated protein kinase; NF-kB: nuclear factor-kappa B; ObR: Ob receptor; SOCS3: suppressor of cytokine signaling-3; STAT: signal transducer and activator of transcription.
